# CEP19-CEP350-CEP43-RABL2B complex

Organism: Homo sapiens
Source: CORUM
Cell line: retinal pigmented epithelial cells
Purification: pull down; tandem affinity purification
Reference: PMID 28625565

Subunits (4):
- RABL2B (RAB, member of RAS oncogene family like 2B): Rab-like protein 2B
- CEP43 (centrosomal protein 43): Centrosomal protein 43
- CEP19 (centrosomal protein 19): Centrosomal protein of 19 kDa
- CEP350 (centrosomal protein 350): Centrosome-associated protein 350

Synonyms: RABL2-CEP19-FOP-CEP350 complex
Functions: pericentriolar material; cilium assembly
